Organism: Roseobacter sp. MED193
Source: RegPrecise 3
Regulator type: Transcription factor
Regulation mode: repressor
Size: 2 genes in 1 operons
Method: comparative genomics reconstruction; positions are relative to the first gene's start codon

Regulated operons:
Operon groS-groL
  Site: TTAGCACTCATCAGGTGTGAGTGATAA at -93 (score 7.1)
  groS (MED193_20209): Heat shock protein 60 family co-chaperone GroES
  groL (MED193_20214): Heat shock protein 60 family chaperone GroEL

Regulon: HrcA regulon
Biological process: Heat shock response
Effector: Heat shock
Regulator family: HrcA
Regulator locus tag: MED193_13862
Regulog: HrcA - Rhodobacterales
